Glycosylation of a viral glycoprotein in the classical mammalian N-linked and mucin-type O-linked pathways
Exploitation of glycosylation in enveloped virus pathobiology. Yasunori Watanabe, et al. Biochim Biophys Acta Gen Subj. 2019 Oct;1863(10):1480-1497. PMC6686077, F1

Glycosylation of a viral glycoprotein in the classical mammalian N-linked and mucin-type O-linked pathways. (A) Viral classes containing predominantly enveloped and non-enveloped viruses are coloured in blue and grey, respectively. Although not enveloped, viruses such as rotaviruses can also exploit the host-glycosylation pathways to modify their proteins. (B) Following mRNA synthesis, the mature tri-glucosylated N-linked glycan precursor, dolichol-P-P-glycan, is co-translationally transferred en bloc by oligosaccharyltransferase to the asparagine residue of an Asn-X-Ser/Thr sequon on a nascent polypeptide chain. Following transfer of the precursor glycan to the protein, glucosidases in the ER remove the three glucose residues while the protein folds in the Calnexin/Calreticulin cycle. A series of ER and Golgi mannosidases subsequently cleave mannose residues down to the Man5GlcNAc2 glycan. The action of GlcNAc transferase-I (GlcNAcT-I) initiates the first branch of the N-glycan. Once α-Mannosidase II removes the two remaining outer mannose residues, other glycan processing enzymes such as galactosyl-, fucosyl- and sialyl-transferases, can act to construct a huge assortment of complex-type glycans. (C) The mucin-type O-linked glycosylation pathway is initiated by a family of ppGalNAc transferases that covalently link a N-acetylgalactosamine (GalNAc) monosaccharide to any serine, threonine and tyrosine residue. Following this conjugation, a series of glycosyltransferases can act upon the primary GalNAc residue to generate the four common O-linked glycan cores. Each of these cores can be extended and processed further to generate numerous mucin-type O-linked glycans. Glycans are presented using Consortium for Functional Glycomics symbolic nomenclature and Oxford system linkages [], as per the key.

Possible Mus musculus genes, matched automatically to the figure's text: Gal, Iac, C2
